Relations of Homo sapiens MIR600HG in Comparative Toxicogenomics Database, through Pathway Commons
This database curates links between chemicals and genes. Its gene-to-gene pairs are inferred by rule, often only because both genes are linked to the same chemical, so the cited papers may not show a direct effect.

MIR600HG has its expression controlled by NOG [PMID 27188386].
MIR600HG is affected by N,N-diethyl-m-toluamide [PMID 28991164]; aflatoxin B1 [PMID 27153756]; aristolochic acid A [PMID 33212167]; benzo[a]pyrene [PMID 27901495]; butanal [PMID 26079696]; calcitriol [PMID 21592394]; dorsomorphin [PMID 27188386]; fipronil [PMID 28991164]; leflunomide [PMID 28988120]; methylmercury chloride [PMID 28001369]; paracetamol [PMID 22230336]; pentanal [PMID 26079696]; phenethyl isothiocyanate [PMID 26678675]; phenylmercury acetate [PMID 26272509, 27188386]; potassium chromate [PMID 22714537]; sodium arsenite [PMID 22714537]; testosterone [PMID 21592394]; valproic acid [PMID 29154799].